Reaction: (2Z,6E,10E)-geranylgeranyl diphosphate + diphosphate + 3 H(+) = dimethylallyl diphosphate + farnesyl diphosphate
Mass and charge balanced.

The same reaction in each source database:
- BiGG: Dimethylallyl diphosphate + Farnesyl diphosphate = Diphosphate + Trans,trans,cis-Geranylgeranyl diphosphate
- BiGG: Diphosphate + Trans,trans,cis-geranyl-geranyl-PP = Dimethylallyl diphosphate + Farnesyl diphosphate

Names: (2E, 6E)-Farnesyl Diphosphate Synthase; RE3372

Source identifiers: BiGG HMR_1532, BiGG RE3372C
MetaNetX MNXR103887
